Organism: Saccharomyces cerevisiae
Source: iPTMnet
Note: the organism is that of the substrates

Substrates (phosphorylation sites) (1):
- VPS41 (Vps41p): S367 (PhosphoGRID); S368 (PhosphoGRID); S371 (PhosphoGRID); S372 (PhosphoGRID); PMID 19193765, 21079247, 17330950, 17563356, 19779198

Enzyme: YCK3
